APC1 (SGD:S000005116)
GO-CAM causal activity model. Organism: Saccharomyces cerevisiae S288C.

Annotated activities:
- APC1 has molecular adaptor activity [PMID 16481473]
- APC1 acts in metaphase/anaphase transition of mitotic cell cycle [PMID 8895471]
- APC1 acts in anaphase-promoting complex-dependent catabolic process [PMID 8895471]
- APC1 acts in protein ubiquitination [PMID 16481473]
- APC1 acts in exit from mitosis [PMID 8895471]
Other statements:
- APC1 (contributes to ubiquitin protein ligase activity) [PMID 16481473]
- APC1 (located in nucleus) [PMID 22842922]
- APC1 (part of anaphase-promoting complex) [PMID 9469814]